Reaction: 31-hydroxy-L-isoleucine,2-oxoglutarate:oxygen oxidoreductase (4S-hydroxylating)
KEGG reaction R12651

## Equation
3(1)-Hydroxy-L-isoleucine + 2-Oxoglutarate + Oxygen <=> (4S)-31,4-Dihydroxy-L-isoleucine + Succinate + CO2

## Compounds
  Oxygen (C00007, O2)
  CO2 (C00011, CO2)
  2-Oxoglutarate (C00026, C5H6O5)
  Succinate (C00042, C4H6O4)
  3(1)-Hydroxy-L-isoleucine (C22300)
  (4S)-31,4-Dihydroxy-L-isoleucine (C22301, C6H13NO4)

## Enzymes
  31-hydroxy-L-isoleucine 4-dioxygenase (EC 1.14.11.75)
